1,4-dihydroxy-2-naphthoate octaprenyltransferase (menA, b3930, UniProt P32166); also called DHNA-octaprenyltransferase

Organism: Escherichia coli K-12 MG1655
EC: 2.5.1.74
Location: Cell inner membrane; Multi-pass membrane protein
General function: Involved in transferase activity
Specific function: Conversion of 1,4-dihydroxy-2-naphthoate (DHNA) to dimethylmenaquinone (DMK). Attaches octaprenylpyrophosphate, a membrane-bound 40-carbon side chain to DHNA. The conversion of DHNA to DMK proceeds in three stages:the removal of the carboxyl group of DHNA as CO(2), the attachment of the isoprenoid side chain, and a quinol-to-quinone oxidation, which is thought to be spontaneous

Reactions
1,4-Dihydroxy-2-naphthoic acid + Phytyl diphosphate <=> 2-Phytyl-1,4-naphthoquinone + Carbon dioxide + Pyrophosphate
1,4-dihydroxy-2-naphthoate + Hydrogen ion + Farnesylfarnesylgeranyl-PP + 1,4-Dihydroxy-2-naphthoyl-CoA => Carbon dioxide + Pyrophosphate + 2-Demethylmenaquinol 8
Octaprenyl diphosphate + 1,4-dihydroxy-2-naphthoate + Hydrogen ion + 1,4-Dihydroxy-2-naphthoyl-CoA => Carbon dioxide + Pyrophosphate + 2-Demethylmenaquinol 8
An all-trans-polyprenyl diphosphate + 1,4-Dihydroxy-2-naphthoic acid => a demethylmenaquinol + Pyrophosphate + Carbon dioxide

Pathways
Metabolic pathways (eco01100); Ubiquinone and other terpenoid-quinone biosynthesis (ec00130)

Metabolites
1,4-Dihydroxy-2-naphthoic acid; 1,4-Dihydroxy-2-naphthoyl-CoA; 2-Demethylmenaquinol 8; 2-Demethylmenaquinone 8; Carbon dioxide; Demethylmenaquinol; Farnesylfarnesylgeranyl-PP; Geranyl-PP; Hydrogen ion; Octaprenyl diphosphate; Pyrophosphate

Gene Ontology
Component: cell part; integral to membrane; intrinsic to membrane; membrane part
Function: catalytic activity; prenyltransferase activity; transferase activity; transferase activity, transferring alkyl or aryl (other than methyl) groups
Process: fat-soluble vitamin metabolic process; menaquinone biosynthetic process; menaquinone metabolic process; metabolic process; small molecule metabolic process; vitamin K metabolic process; vitamin metabolic process

References
PMID 9278503, PMID 15919996, PMID 16738553, PMID 8346018, PMID 9573170